Organism: Homo sapiens

Regulation collected from pathway and interaction resources:
AR (Androgen receptor) regulates transcription of [this gene product] [HTRIdb; PMID 20610535]

Intercellular roles and location: intracellular, transmembrane

Target: DCST2
Identifier: Q5T1A1
Protein name: DC-STAMP domain-containing protein 2